Reaction: NAD+ + H2O + 4-Carboxybenzaldehyde <-> NADH + H+ + Terephthalate (SABIO-RK)

Rattus norvegicus: aldehyde dehydrogenase (NAD+) (EC 1.2.1.3).
  - NAD+ + 4-Carboxybenzaldehyde + H2O => NADH + Terephthalate + H+; rate law Michaelis-Menten; pH 9.6, 25 °C; Km(4-Carboxybenzaldehyde) 5.8e-06 M, Vmax 0 mol s^-1 g^-1, concentration(NAD+) 0.001 M